4,4-Dimethyl-5alpha-cholesta-8,14,24-trien-3beta-ol
KEGG compound C11455

Properties
- Formula: C29H46O
- Exact mass: 410.3549
- Mol weight: 410.67

Reactions
- 14-Demethyllanosterol + NADP+ <=> 4,4-Dimethyl-5alpha-cholesta-8,14,24-trien-3beta-ol + NADPH + H+ (R05639, EC 1.3.1.70)
- Lanosterol + 3 [Reduced NADPH---hemoprotein reductase] + 3 Oxygen <=> 4,4-Dimethyl-5alpha-cholesta-8,14,24-trien-3beta-ol + Formate + 3 [Oxidized NADPH---hemoprotein reductase] + 4 H2O (R05640, EC 1.14.14.154)
- Lanosterol + 6 Reduced ferredoxin + 6 H+ + 3 Oxygen <=> 4,4-Dimethyl-5alpha-cholesta-8,14,24-trien-3beta-ol + Formate + 6 Oxidized ferredoxin + 4 H2O (R12323, EC 1.14.15.36)

Pathways
- Steroid biosynthesis (map00100)
- Metabolic pathways (map01100)
- Biosynthesis of secondary metabolites (map01110)

Modules
- Cholesterol biosynthesis, FPP => cholesterol (M00101)
- Ergocalciferol biosynthesis, FPP => ergosterol/ergocalciferol (M00102)

Classification
- Lipids > ST  Sterol lipids > ST01 Sterols > ST0101 Cholesterol and derivatives

Cross-references
- CAS: 64284-64-6
- PubChem: 13626
- ChEBI: 17813
- LIPIDMAPS: LMST01010149
- J-GLOBAL: J1.007.648J
